KRT12
Organism: Homo sapiens
Identifier: Q99456
Protein name: Keratin, type I cytoskeletal 12

Regulation collected from pathway and interaction resources:
1. PAX6 (Paired box protein Pax-6) induces transcription of KRT12 [ExTRI, GEREDB, Pavlidis2021, RegNetwork, TRED, TRRUST, DoRothEA confidence A; PMID 10079137, 27818314, 9856765]
2. AR (Androgen receptor) regulates transcription of KRT12 [HTRIdb; PMID 20610535]
3. KLF6 (Krueppel-like factor 6) induces transcription of KRT12 [ExTRI, GEREDB, TRRUST, DoRothEA confidence D; PMID 12407152]

Intercellular roles and location: ecm, intracellular